EC 7.2.2.19: H+/K+-exchanging ATPase (BRENDA) (part 2 of 5)
Reaction: ATP + H2O + H+[side 1] + K+[side 2] = ADP + phosphate + H+[side 2] + K+[side 1]
Subunits in Sus scrofa: x * 95000, alpha, + x * 60000-90000, beta, SDS-PAGE [Callaghan 1992]; homology modeling of wild-type and mutant gastric H+,K+-ATPase beta-subunit and molecular dynamics simulation, simulations of charge transfer in wild-type and mutant enzymes, structure comparisons, overview [Morii 2008]; heterodimer (alphabeta structure, determination of the primary structure of the gastric H,K-ATPase alpha subunit containing the catalytic site, sequence comparison) [Shin 2009]; a cluster of intramembranal carboxylic amino acids is located in the middle of the transmembrane segments TM4, TM5,TM6, and TM8 of the alpha-subunit that contains the ion binding domain in this enzyme and the ATPase [Shin 2009]; dimer (alpha/beta) [Abe 2010]; monomer (1 * 147346, calculated from amino acid sequence) [Dach 2012]; homodimer (2 * 114000, calculated from amino acid sequence) [Paresi 2016]
Molecular weight in Sus scrofa: 95000 Da (x * 95000, alpha, + x * 60000-90000, beta, SDS-PAGE) [Callaghan 1992]; 147346 Da (1 * 147346, calculated from amino acid sequence) [Dach 2012]; 270000 Da (gel filtration) [Paresi 2016]
pH optimum in Sus scrofa: 7.4 [Hango 1990]; 6.8 (assay at) [Reenstra 2007, Morii 2008]; 7.4 (assay at) [Zimmermann 2008, Zimmermann 2007]; 6.8 (H+,K+-ATPase activity assay) [Fujii 2007]; 7 (assay at) [Nishizawa 2008, Abe 2010]; 7.2 (assay at) [Witzke 2010]
pH range in Sus scrofa: 6.8-7.8 (pH 6.8: about 60% of maximal activity, pH 7.8: about 45% of maximal activity) [Hango 1990]; 6.5-8.5 (at pH 6.5 30% and at pH 8.5 less than 1% of all binding sites are occupied by H+ ions) [Diller 2005]
Temperature optimum in Sus scrofa: 37 °C (assay at) [Reenstra 2007, Morii 2008, Nishizawa 2008, Witzke 2010, Abe 2010]; 22 °C (assay at room temperature) [Zimmermann 2008, Zimmermann 2007]; 37 °C (H+,K+-ATPase activity assay) [Fujii 2007]
Stability in Sus scrofa: ATP protects against inactivation by detergents [Lacapere 2000]; solubilization at pH 4.0 causes rapid loss of ATPase activity, probably due to an increased protease activity [Lacapere 2000]
Storage in Sus scrofa: -80°C, EGTA/Tris buffer, pH 7.4 [Abe 2005]
Crystal structure in Sus scrofa: three-dimensional structure of negatively stained crystals [Xian 1997]; AlFxADP bound enzyme form, beta-octyl glycoside-solubilized enzyme from SDS-purified membranes by 2D crystallization, dialysis for 12 h to 2 days in presence of Mg2+, glycerol and/or propionate in different compositions, structure determination and analysis by cryoelectron microscopy of the 2D samples, resolution of 14 A [Nishizawa 2008]
Cloning in Sus scrofa: expression of wild-type and mutant enzymes in HEK-293 cells, expression analysis, overview [Morii 2008]; expressed in HEK-293S GnT1 cells [Abe 2017]; expressed in HEK-293S GnT1- cells [Dubey 2018]
Purification in Sus scrofa: rapid purification by tomato-lectin affinity chromatography [Callaghan 1992]; by SDS-PAGE [Abe 2005]; partially by preparation of enzyme-enriched microsomal vesicles [Reenstra 2007]; native gastric H+,K+-ATPase partially by enzyme-enriched membrane vesicle preparation using SDS or/and beta-octyl glycoside [Nishizawa 2008]; native gastric H,K-ATPase from gastric mucosa by a method involving differential and density gradient centrifugation, e.g. sucrose step gradient centrifugation, and plasma vesicle formation oriented as in the parietal cell with the cytoplasmic side outward [Witzke 2010]; Superose 6 column chromatography [Dach 2012]
Application in Sus scrofa: infrared spectra on multilayer stacks of native gastric tubulovesicle membranes, membrane tilt does not significantly contribute to the infrared dichroism, even for the largest thicknesses tested [Ivanov 2004]; binding and release steps of K+ and H+ in both principal conformations of the ion pump, E1 and P-E2, are electrogenic, whereas the conformation transitions do not contribute significantly to a charge movement wihtin the membrane dielectric [Diller 2005]; strong evidence that the catalytic unit of C12E8-solubilized gastric H/K-ATPase is a tetraprotomer [Abe 2005]; pharmacology (lower concentration of [(dihydroindenyl)oxy]acetic acid should be used for evaluation of the activity of K+-Cl- cotranporter without affecting the activities of coexisting Na+,K+-ATPase and H+,K+-ATPase in cells) [Fujii 2007]
Names used in Sus scrofa: H+,K+-ATPase [Ivanov 2004, Fujii 2007, Dach 2012, Abe 2014, Jana 2017, Abe 2017]; H,K-ATPase [Diller 2005, Reenstra 2007]; gastric H/K-ATPase [Abe 2005]; gastric H+/K+-ATPase [Zimmermann 2008, Zimmermann 2007]; H+/K+-ATPase [Zimmermann 2008, Zimmermann 2007, Paresi 2016]; gastric H+,K+-ATPase [Fujii 2007, Morii 2008, Nishizawa 2008, Abe 2012]; gastric HK-ATPase [Shin 2009]; the enzyme is a member of the P2-type ATPase family [Shin 2009]; gastric H,K-ATPase [Witzke 2010]; H+/K+ ATPase [Garton 2010]; H+, K+-ATPase [Abe 2010, Dubey 2018]; the enzyme belongs to the the cation-transporting P-type ATPase family [Abe 2010]; H+-K+-ATPase [Xian 2018]; ATP4A [Paresi 2016]; HKA [Dubey 2018]

Protein in Oryctolagus cuniculus: studied in [Silver 1997, Chow 1993, Hersey 1989, Reuben 1990, De Pont 1981, Adams 2001, Kimura 2002, Sawaguchi 2004, Law 2008, Nandi 2009, Freitas 2008, Shin 2009]; ATP4B (P18597), ATP4A (P27112) (ATP4B (P18597): beta-subunit; ATP4A (P27112): alpha-subunit) [Rulli 2001, Vagin 2001, Vagin 2002]; Ne Zealand White rabbits [Zavros 2008]
Reaction and mechanism in Oryctolagus cuniculus: ATP + H2O + H+[side 1] + K+[side 2] = ADP + phosphate + H+[side 2] + K+[side 1] (orientation of the subunits in the membrane towards cytoplasmic and periplasmic sides and reaction mechanism, detailed overview) [Shin 2009]
Natural substrates and products in Oryctolagus cuniculus: ATP + H2O + H+/in + K+/out -> ADP + phosphate + H+/out + K+/in (acid-secretory role of the enzyme is coupled to K+ movement, enzyme activity is increased under conditions of chronic metabolic acidosis) [Silver 1997]; the H+-K+-ATPase is associated with the sonic hedgehog protein in membranes of gastric parietal cells. Stimulation of acid secretion in parietal cells is characterized by a change in the distribution of the H+-K+-ATPase fron the P3 microsomal membrane fraction to the P1 plasma membrane fraction, mechanism, overview [Zavros 2008]; ATP + H2O + H+/in + K+/out -> ADP + phosphate + H+/out + K+/in (gastric H,K-ATPase is an electroneutral transmembrane pump that moves protons from the cytoplasm of the parietal cell into the gastric lumen in exchange for potassium ions. The mechanism of transport against the established electrochemical gradients includes intermediate conformations in which the transferred ions are trapped within the membrane domain of the pump. The pump cycle involves switching between the E1 and E2P states. Molecular dynamics simulations on homology models of the E2P and E1 states amd K+ transport mechanism, overview. Movement of the M1M2 transmembrane segments, and the displacement of residues Q159, E160, Q110, and T152 during the conformational change, as well as the motions of E343 and L346, acted as the cytoplasmic-side gate) [Law 2008]; ATP + H2O + H+/in + K+/out -> ADP + phosphate + H+/out + K+/in (the enzyme is involved in acid secretion in gastric mucosa) [Nandi 2009]; ATP + H2O + H+/in + K+/out -> ADP + phosphate + H+/out + K+/in [Freitas 2008]; the enzyme is involved in acid secretion from gastric mucosa, overview [Freitas 2008]; ATP + H2O + H+/in + K+/out -> ADP + phosphate + H+/out + K+/in (the H,K-ATPase is the final step of acid secretion) [Shin 2009]; a K+ efflux channel is associated with the gastric H,K-ATPase, KCNQ1-KCNE2 appears to be the K+ efflux channel that is essential for gastric acid secretion [Shin 2009]
Substrates and products in Oryctolagus cuniculus: ATP + H2O + H+/in + K+/out -> ADP + phosphate + H+/out + K+/in [Silver 1997, Chow 1993, Hersey 1989, Reuben 1990, De Pont 1981, Rulli 2001, Adams 2001, Vagin 2001, Law 2008, Nandi 2009, Shin 2009]; the Atp1al1-betaHK complex exhibits significant ATPase activity in nominally K+-free medium. The addition of K+ stimulates the ATPhydrolysis up to 3fold [Adams 2001]
Cofactors in Oryctolagus cuniculus: ATP [Law 2008, Nandi 2009, Freitas 2008, Shin 2009]
Metals and ions in Oryctolagus cuniculus: Mg2+ (required) [Nandi 2009, Freitas 2008, Shin 2009]
Activators (+) in Oryctolagus cuniculus: valinomycin (increases ATPase activity) [Hersey 1989]; NH4+ (20 mM, increases activity by about 4.5fold) [Vagin 2001]; indomethacin (activates by 65%) [Nandi 2009]; no activation by DFU, i.e. 5,5-dimethyl-3-(3-fluorophenyl)-4-(4-methylsulfonyl)phenyl-2-(5H)-furanone [Nandi 2009]; SC-560 (i.e. 5-(4-chlorophenyl)-1-(4-methyoxyphenyl)-3-(trifluoromethyl)-1H-pyrazole, activates by 61%) [Nandi 2009]
Inhibitors (-) in Oryctolagus cuniculus: SCH28080 [Silver 1997, Vagin 2001]; antibody 2G11 [Chow 1993]; Omeprazole (acid-activated, irreversible) [Hersey 1989]; 2-Methoxy-2,4-diphenyl-3-dihydrofuranone [De Pont 1981]; 5,5'-dithiobis(2-nitrobenzoic acid) [De Pont 1981]; Butanedione [De Pont 1981]; diethyldicarbonate [De Pont 1981]; Dipicrylamine [De Pont 1981]; ethyl 2-ethoxyquinoline-1(2H)-carboxylate [De Pont 1981]; F- [De Pont 1981]; N,N'-dicyclohexylcarbodiimide [De Pont 1981]; NEM [De Pont 1981]; p-chloromercuribenzene sulfonate [De Pont 1981]; Trypsin [De Pont 1981]; vanadate [De Pont 1981]; Zn2+ [De Pont 1981]; SCH28080 (IC50: 0.00041 for wild-type enzyme) [Rulli 2001]; 2-methyl-8-(phenylmethoxy)imidazo[1,2-a]pyridine-3-acetonitrile [Adams 2001]; Ouabain (K+ exhibits strong antagonism with the inhibitor) [Adams 2001]; SCH28080 (K+ exhibits strong antagonism with the inhibitor) [Adams 2001]; SCH28080 (strictly competitive with respect to K+ or NH4+, binds near the M5-6 luminal loop, preventing K+ access to the ion binding domain) [Vagin 2002]; diclofenac [Nandi 2009]; piroxicam [Nandi 2009]; luteolin [Freitas 2008]; chlorofom extract of Baccharis illinita flowers inhibits the H+-K+-ATPase and gastric acid secretion in rabbit stomach, no inhibition by naringenin and kaempferol [Freitas 2008]; Omeprazole [Freitas 2008, Shin 2009]; 2-methyl-8-(phenylmethoxy)imidazo[1,2-a]pyridine-3-acetonitrile (i.e. SCH28080) [Shin 2009]; BYK36399 [Shin 2009]; esomeprazole [Shin 2009]; lansoprazole [Shin 2009]; inhibitor binding and inhibition kinetics [Shin 2009]; N-methyl-BYK36399 [Shin 2009]; pantoprazole [Shin 2009]; rabeprazole [Shin 2009]; timoprazole [Shin 2009]
Ki in Oryctolagus cuniculus: 0.064 mM for Ouabain (pH 7.4, 37°C) [Adams 2001]; 0.093 mM for 2-methyl-8-(phenylmethoxy)imidazo[1,2-a]pyridine-3-acetonitrile (pH 7.4, 37°C) [Adams 2001]; 0.00005 mM for SCH28080 (pH 7.4, 37°C, mutant enzyme D824A) [Vagin 2001]; 0.000064 mM for SCH28080 (pH 7.4, 37°C, wild-type enzyme) [Vagin 2001, Vagin 2002]; 0.000086 mM for SCH28080 (pH 7.4, 37°C, mutant enzyme E795Q) [Vagin 2001]; 0.000122 mM for SCH28080 (pH 7.4, 37°C, mutant enzyme E343Q) [Vagin 2001]; 0.000153 mM for SCH28080 (pH 7.4, 37°C, mutant enzyme E936D) [Vagin 2001]; 0.000162 mM for SCH28080 (pH 7.4, 37°C, mutant enzyme D824E) [Vagin 2001]; 0.000174 mM for SCH28080 (pH 7.4, 37°C, mutant enzyme E820D) [Vagin 2001]; 0.0007 mM for SCH28080 (pH 7.4, 37°C, mutant enzyme E795D) [Vagin 2001]; 0.00084 mM for SCH28080 (pH 7.4, 37°C, mutant enzyme E936Q) [Vagin 2001]; 0.001325 mM for SCH28080 (pH 7.4, 37°C, mutant enzyme K791S) [Vagin 2001]; 0.000028 mM for SCH28080 (pH 7.4, 37°C, mutant enzyme I819L) [Vagin 2002]; 0.000063 mM for SCH28080 (pH 7.4, 37°C, mutant enzyme Q905N) [Vagin 2002]; 0.000065 mM for SCH28080 (pH 7.4, 37°C, mutant enzyme Q923V) [Vagin 2002]; 0.000065 mM for SCH28080 (pH 7.4, 37°C, mutant enzyme Y802F) [Vagin 2002]; 0.000066 mM for SCH28080 (pH 7.4, 37°C, mutant enzyme Q924E) [Vagin 2002]; 0.000079 mM for SCH28080 (pH 7.4, 37°C, mutant enzyme I803L) [Vagin 2002]; 0.000082 mM for SCH28080 (pH 7.4, 37°C, mutant enzyme Y925A) [Vagin 2002]; 0.000083 mM for SCH28080 (pH 7.4, 37°C, mutant enzyme Y928H) [Vagin 2002]; 0.00009 mM for SCH28080 (pH 7.4, 37°C, mutant enzyme Y799F) [Vagin 2002]; 0.000095 mM for SCH28080 (pH 7.4, 37°C, mutant enzyme L811V) [Vagin 2002]; 0.000096 mM for SCH28080 (pH 7.4, 37°C, mutant enzyme V807I) [Vagin 2002]; 0.000102 mM for SCH28080 (pH 7.4, 37°C, mutant enzyme S806N) [Vagin 2002]; 0.000125 mM for SCH28080 (pH 7.4, 37°C, mutant enzyme Y802L) [Vagin 2002]; 0.000133 mM for SCH28080 (pH 7.4, 37°C, mutant enzyme T823V) [Vagin 2002]; 0.000141 mM for SCH28080 (pH 7.4, 37°C, mutant enzyme E914Q) [Vagin 2002]; 0.000151 mM for SCH28080 (pH 7.4, 37°C, mutant enzyme G918E and mutant enzyme Y922I) [Vagin 2002]; 0.000163 mM for SCH28080 (pH 7.4, 37°C, mutant enzyme P798C) [Vagin 2002]; 0.000169 mM for SCH28080 (pH 7.4, 37°C, mutant enzyme C813S) [Vagin 2002]; 0.000182 mM for SCH28080 (pH 7.4, 37°C, mutant enzyme C813A) [Vagin 2002]; 0.000182 mM for SCH28080 (pH 7.4, 37°C, mutant enzyme F917Y) [Vagin 2002]; 0.0002 mM for SCH28080 (pH 7.4, 37°C, mutant enzyme F932L) [Vagin 2002]
Ki in Oryctolagus cuniculus: 0.000248 mM for SCH28080 (pH 7.4, 37°C, mutant enzyme I940A) [Vagin 2002]; 0.000249 mM for SCH28080 (pH 7.4, 37°C, mutant enzyme I814F) [Vagin 2002]; 0.000265 mM for SCH28080 (pH 7.4, 37°C, mutant enzyme F818C) [Vagin 2002]; 0.000281 mM for SCH28080 (pH 7.4, 37°C, mutant enzyme M937V) [Vagin 2002]; 0.000281 mM for SCH28080 (pH 7.4, 37°C, mutant enzyme P810A) [Vagin 2002]; 0.000288 mM for SCH28080 (pH 7.4, 37°C, mutant enzyme L809V) [Vagin 2002]; 0.000298 mM for SCH28080 (pH 7.4, 37°C, mutant enzyme I814V) [Vagin 2002]; 0.000309 mM for SCH28080 (pH 7.4, 37°C, mutant enzyme I816L) [Vagin 2002]; 0.000372 mM for SCH28080 (pH 7.4, 37°C, mutant enzyme Y925F) [Vagin 2002]; 0.000512 mM for SCH28080 (pH 7.4, 37°C, mutant enzyme T929L) [Vagin 2002]; 0.000563 mM for SCH28080 (pH 7.4, 37°C, mutant enzyme P810G) [Vagin 2002]; 0.000586 mM for SCH28080 (pH 7.4, 37°C, mutant enzyme C813T) [Vagin 2002]; 0.000625 mM for SCH28080 (pH 7.4, 37°C, mutant enzyme L811F) [Vagin 2002]; 0.00615 mM for SCH28080 (pH 7.4, 37°C, mutant enzyme L809F) [Vagin 2002]
IC50 in Oryctolagus cuniculus: 0.00041 mM for SCH28080 (IC50: 0.00041 mM for wild-type enzyme) [Rulli 2001]; 0.03 mM for luteolin [Freitas 2008]
Localisation in Oryctolagus cuniculus: microsome [Chow 1993, Zavros 2008]; enzyme exists in two distinct compartments. Stimulation of the parietal cells leads to translocation of H+-K+-ATPase from an inactive compartment to a spontaneously active compartment [Hersey 1989]; Golgi apparatus (and throughout the cis to trans Golgi in resting parietal cells) [Sawaguchi 2004]; intracellular (labeling density of H+/K+-ATPase is 4fold higher on the intracellular canliculi membrane of histamine stimulated parietal cells than on that of resting parietal cells, in cimetidine-treated glands on the apical microvillar membranes of intracellular canliculi) [Sawaguchi 2004]; in resting parietal cells specifically in mircrovesicles within tubulovesicles, additionally also on diverging tubulovesicles, on concentric multilaminae and on coated vesicles [Sawaguchi 2004]; multivesicular body (in resting parietal cells) [Sawaguchi 2004]; membrane [Zavros 2008, Nandi 2009, Freitas 2008]; plasma membrane [Zavros 2008]; cytoplasm [Law 2008]; membrane (apical membrane) [Shin 2009]
Source tissue in Oryctolagus cuniculus: nephron (cortical collecting tubule) [Silver 1997]; stomach [Chow 1993, Reuben 1990, Zavros 2008, Nandi 2009, Freitas 2008, Shin 2009]; gastric gland [Hersey 1989, Sawaguchi 2004]; stomach (gastric mucosa) [De Pont 1981]; gastric mucosa [Rulli 2001, Kimura 2002, Nandi 2009, Freitas 2008]; oxyntic cell [Zavros 2008, Law 2008, Nandi 2009, Shin 2009]; renal medulla [Shin 2009]
Post-translational modification in Oryctolagus cuniculus: glycoprotein (the beta-subunit is synthesized as a 52000 Da glycoprotein with seven N-linked precursor high-mannose oligosaccharides that mature into complex oligosaccharides) [Chow 1993]; glycoprotein (N-glycosylation of the beta subunit) [Shin 2009]
Variants in Oryctolagus cuniculus: E774A (IC50 for SCH28080 is 2.2fold higher than that of the wild-type enzyme) [Rulli 2001]; E774Q (IC50 for SCH28080 is nearly identical to that of the wild-type enzyme) [Rulli 2001]; E797Q (IC50 for SCH28080 is 4.3fold higher than that of the wild-type enzyme) [Rulli 2001]; E938A (IC50 for SCH28080 is 8.2fold lower than that of the wild-type enzyme) [Rulli 2001]; E938Q (IC50 for SCH28080 is 1.6fold higher than that of the wild-type enzyme) [Rulli 2001]; T825A (IC50 for SCH28080 is nearly identical to that of the wild-type enzyme) [Rulli 2001]; T825L (IC50 for SCH28080 is 4.5fold lower than that of the wild-type enzyme) [Rulli 2001]; D824A (complete loss of NH4+-stimulated H,K-ATPase activity, the Ki value for SCH28080 is decreased to about 78% of the wild-type value, NH4+-independent H,K-ATPase activity is 3.2fold higher than the wild-type value) [Vagin 2001]; D824A (NH4+-independent H,K-ATPase activity is 97% of the wild-type value) [Vagin 2001]; D824E (NH4+-independent H,K-ATPase activity is 2.8fold higher than the wild-type value) [Vagin 2001]; D824N (NH4+-independent H,K-ATPase activity is 46% of the wild-type value) [Vagin 2001]; E343A (complete loss of NH4+-stimulated H,K-ATPase activity, NH4+-independent H,K-ATPase activity is 80% of the wild-type value) [Vagin 2001]; E343D (complete loss of NH4+-stimulated H,K-ATPase activity, NH4+-independent H,K-ATPase activity is 39% of the wild-type value) [Vagin 2001]; E343Q (the apparent Km-value for NH4+ is increased about 4fold, the Ki value for SCH28080 is increased about 2fold, NH4+-independent H,K-ATPase activity is 83% of the wild-type value) [Vagin 2001]; E795D (the apparent Km-value for NH4+ is increased about 3fold, the Ki value for SCH28080 is increased about 11fold, NH4+-independent H,K-ATPase activity is 29% of the wild-type value) [Vagin 2001]; E795Q (the Ki value for SCH28080 is increased 1.3fold, NH4+-independent H,K-ATPase activity is 2.3fold higher than the wild-type value) [Vagin 2001]; E820A (complete loss of NH4+-stimulated H,K-ATPase activity) [Vagin 2001]; E820D (the Ki value for SCH28080 is increased 2.7fold, NH4+-independent H,K-ATPase activity is 1.5fold higher than the wild-type value) [Vagin 2001]; E936D (the apparent Km-value for NH4+ is increased about 2fold. the Ki value for SCH28080 is increased 2.5fold, NH4+-independent H,K-ATPase activity is 1.7fold higher than the wild-type value) [Vagin 2001]; E936Q (NH4+-independent H,K-ATPase activity is 2.95fold higher than the wild-type value) [Vagin 2001]
Variants in Oryctolagus cuniculus: E936V (complete loss of NH4+-stimulated H,K-ATPase activity) [Vagin 2001]; K791A (complete loss of NH4+-stimulated H,K-ATPase activity, NH4+-independent H,K-ATPase activity is 17% of the wild-type value) [Vagin 2001]; K791S (the apparent Km-value for NH4+ is increased about 2fold. the Ki value for SCH28080 is increased 20.7fold, NH4+-independent H,K-ATPase activity is 51% of the wild-type value) [Vagin 2001]; C813A (mutation reduces the affinity for SCH28080 up to 10fold without affecting the nature of the kinetics) [Vagin 2002]; C813S (mutation reduces the affinity for SCH28080 up to 10fold without affecting the nature of the kinetics) [Vagin 2002]; C813T (mutant enzyme shows 9fold loss of SCH28080 affinity) [Vagin 2002]; E914Q (mutation reduces the affinity for SCH28080 up to 10fold without affecting the nature of the kinetics) [Vagin 2002]; F818C (mutation reduces the affinity for SCH28080 up to 10fold without affecting the nature of the kinetics) [Vagin 2002]; F917Y (mutation reduces the affinity for SCH28080 up to 10fold without affecting the nature of the kinetics) [Vagin 2002]; F932L (mutation reduces the affinity for SCH28080 up to 10fold without affecting the nature of the kinetics) [Vagin 2002]; G918E (mutation reduces the affinity for SCH28080 up to 10fold without affecting the nature of the kinetics) [Vagin 2002]; I803L (mutation has no effect on inhibitor kinetics of SCH28080) [Vagin 2002]; I814F (mutation reduces the affinity for SCH28080 up to 10fold without affecting the nature of the kinetics) [Vagin 2002]; I814V (mutation reduces the affinity for SCH28080 up to 10fold without affecting the nature of the kinetics) [Vagin 2002]; I816L (mutation reduces affinity towards the inhibitor SCH28080 by about 10fold, resulting in noncompetitive kinetics) [Vagin 2002]; I819L (mutant enzyme shows mixed inhibition with SCH28080, no change in inhibitor affinity) [Vagin 2002]; I940A (mutation reduces affinity to the inhibitor SCH28080 by about 10fold and results in mixed inhibition) [Vagin 2002]; L809F (mutation results in a about 100fold decrease in affinity towards SCH28080) [Vagin 2002]; L809V (mutation reduces affinity towards the inhibitor SCH28080 by about 10fold, resulting in noncompetitive kinetics) [Vagin 2002]; L811F (mutation reduces affinity to the inhibitor SCH28080 by about 10fold and results in mixed inhibition) [Vagin 2002]; L811V (mutation has no effect on inhibitor kinetics of SCH28080) [Vagin 2002]; M937V (mutation reduces affinity towards the inhibitor SCH28080 by about 10fold, resulting in noncompetitive kinetics) [Vagin 2002]
Variants in Oryctolagus cuniculus: P798C (mutation reduces the affinity for SCH28080 up to 10fold without affecting the nature of the kinetics) [Vagin 2002]; P810A (mutation reduces the affinity for SCH28080 up to 10fold without affecting the nature of the kinetics) [Vagin 2002]; P810G (mutation reduces the affinity for SCH28080 up to 10fold without affecting the nature of the kinetics) [Vagin 2002]; Q905N (mutation has no effect on inhibitor kinetics of SCH28080) [Vagin 2002]; Q923V (mutant enzyme shows mixed inhibition with SCH28080, no change in inhibitor affinity) [Vagin 2002]; S806N (mutation has no effect on inhibitor kinetics of SCH28080) [Vagin 2002]; T823V (mutation reduces the affinity for SCH28080 up to 10fold without affecting the nature of the kinetics) [Vagin 2002]; T929L (mutation reduces the affinity for SCH28080 up to 10fold without affecting the nature of the kinetics) [Vagin 2002]; V807I (mutation has no effect on inhibitor kinetics of SCH28080) [Vagin 2002]; Y799F (mutation has no effect on inhibitor kinetics of SCH28080) [Vagin 2002]; Y802F (mutation has no effect on inhibitor kinetics of SCH28080) [Vagin 2002]; Y802L (mutation reduces the affinity for SCH28080 up to 10fold without affecting the nature of the kinetics) [Vagin 2002]; Y922I (mutation reduces affinity to the inhibitor SCH28080 by about 10fold and results in mixed inhibition) [Vagin 2002]; Y925A (mutant enzyme shows mixed inhibition with SCH28080, no change in inhibitor affinity) [Vagin 2002]; Y925F (mutation reduces affinity towards the inhibitor SCH28080 by about 10fold, resulting in noncompetitive kinetics) [Vagin 2002]; Y928H (mutation has no effect on inhibitor kinetics of SCH28080) [Vagin 2002]; C10S (beta-subunit mutant, loss of H+,K+-ATPase activity, mutation does not permit delivery of the alpha-subunit to the cell surface) [Kimura 2002]; C131S (beta-subunit mutant, loss of H+,K+-ATPase activity, mutation does not permit delivery of the alpha-subunit to the cell surface) [Kimura 2002]; C131S/C152S (beta-subunit mutant, loss of H+,K+-ATPase activity, mutation does not permit delivery of the alpha-subunit to the cell surface) [Kimura 2002]; C131S/C152S/C162S/C178S (beta-subunit mutant, loss of H+,K+-ATPase activity, mutation does not permit delivery of the alpha-subunit to the cell surface) [Kimura 2002]; C131S/C152S/C162S/C178S/C201s/C263S (beta-subunit mutant, loss of H+,K+-ATPase activity, mutation does not permit delivery of the alpha-subunit to the cell surface) [Kimura 2002]
Variants in Oryctolagus cuniculus: C152S (beta-subunit mutant, loss of H+,K+-ATPase activity, mutation does not permit delivery of the alpha-subunit to the cell surface) [Kimura 2002]; C162S (beta-subunit mutant, loss of H+,K+-ATPase activity, mutation does not permit delivery of the alpha-subunit to the cell surface) [Kimura 2002]; C162S/C178S (beta-subunit mutant, loss of H+,K+-ATPase activity, mutation does not permit delivery of the alpha-subunit to the cell surface) [Kimura 2002]; C178S (beta-subunit mutant, loss of H+,K+-ATPase activity, mutation does not permit delivery of the alpha-subunit to the cell surface) [Kimura 2002]; C201S/C263S (beta-subunit mutant, loss of H+,K+-ATPase activity, mutation does not permit delivery of the alpha-subunit to the cell surface) [Kimura 2002]; C210S (beta-subunit mutant, loss of H+,K+-ATPase activity, mutation does not permit delivery of the alpha-subunit to the cell surface) [Kimura 2002]; C21S (beta-subunit mutant, loss of H+,K+-ATPase activity, mutation does not permit delivery of the alpha-subunit to the cell surface) [Kimura 2002]; C263S (beta-subunit mutant, loss of H+,K+-ATPase activity, mutation does not permit delivery of the alpha-subunit to the cell surface) [Kimura 2002]; C58S (beta-subunit mutant, loss of H+,K+-ATPase activity, mutation does not permit delivery of the alpha-subunit to the cell surface) [Kimura 2002]; K791S (the mutation greatly reduces enzyme activity as well as increases the Ki for 2-methyl-8-(phenylmethoxy)imidazo[1,2-a]pyridine-3-acetonitrile) [Shin 2009]; mutations towards the exoplasmic surface of TM4, TM5, TM6, the loop between TM5 and TM6, and one site at the end of TM8 altered either the Ki or change the nature of inhibition from strictly competitive to mixed or even non-competitive without affecting ion affinity [Shin 2009]
Subunits in Oryctolagus cuniculus: x * 95000, alpha, + x * 60000-80000, beta, SDS-PAGE [Chow 1993]; functional role of the beta-subunit in the H+-K+-ATPase activity especially the K+-induced conformational states [Chow 1993]; x * 94000 (alpha) + x * ? (beta), SDS-PAGE [Rulli 2001]; structure analysis and H,K-ATPase homology modeling, overview [Law 2008]; the enzyme consists of an alpha and a beta subunit [Nandi 2009]; heterodimer (alphabeta structure, determination of the primary structure of the gastric H,K-ATPase alpha subunit containing the catalytic site, sequence comparison) [Shin 2009]; a cluster of intramembranal carboxylic amino acids is located in the middle of the transmembrane segments TM4, TM5,TM6, and TM8 of the alpha-subunit that contains the ion binding domain in this enzyme and the ATPase [Shin 2009]
Molecular weight in Oryctolagus cuniculus: 95000 Da (x * 95000, alpha, + x * 60000-80000, beta, SDS-PAGE) [Chow 1993]; 94000 Da (x * 94000 (alpha) + x * ? (beta), SDS-PAGE) [Rulli 2001]
pH optimum in Oryctolagus cuniculus: 7.5 (assay at) [Nandi 2009]; 7.4 (assay at) [Freitas 2008]
Temperature optimum in Oryctolagus cuniculus: 37 °C (assay at) [Nandi 2009, Freitas 2008]
Cloning in Oryctolagus cuniculus: efficient formation of the functional Atp1al1-betaHK complex in membranes of Sf-212-insect cells. Atp1al1-betaHK is a complex of the alpha-subunit of human nongastric H,K-ATPase with the gastric H,K-ATPase beta-subunit [Adams 2001]; expression in HEK-293 cells [Kimura 2002]
Purification in Oryctolagus cuniculus: native enzyme partially by preparation of enzyme-containing membranes [Zavros 2008]; native enzyme partially by purification of plama membranes from parietal cells [Nandi 2009]
Names used in Oryctolagus cuniculus: gastric (H+, K+)-ATPase [Rulli 2001]; nongastric H,K-ATPase [Adams 2001]; gastric H,K-ATPase [Vagin 2001, Vagin 2002, Law 2008]; gastric H+,K+-ATPase [Kimura 2002]; H+/K+-ATPase [Sawaguchi 2004, Nandi 2009]; H+-K+-ATPase [Zavros 2008, Freitas 2008]; gastric HK-ATPase [Shin 2009]; the enzyme is a member of the P2-type ATPase family [Shin 2009]

References:
[Lacapere 2000] Lacapere, J.J.; Robert, J.C.; Thomas-Soumarmon, A. Efficient solubilization and purification of the gastric H+,K+-ATPase for functional and structural studies (2000), Biochem. J., 345, 239-245.
[Xian 1997] Xian, Y.; Hebert, H. Three-dimensional structure of the porcine gastric H,K-ATPase from negatively stained crystals (1997), J. Struct. Biol., 118, 169-177.
[Hango 1990] Hango, T.; Nojima, S.; Setaka, M. Purification and characterization of (H+ + K+)-ATPase from hog gastric mucosa (1990), Jpn. J. Pharmacol., 52, 295-305.
[Silver 1997] Silver, R.B.; Frindt, G.; Mennitt, P.; Satlin, L.M. Characterization and regulation of H-K ATPase in intercalated cells of rabbit cortical collecting duct (1997), J. Exp. Zool., 279, 443-455.
[Chow 1993] Chow, D.C.; Forte, J.G. Characterization of the beta-subunit of the H+-K+-ATPase using an inhibitory monoclonal antibody (1993), Am. J. Physiol., 265, 1562-1570.
[Hersey 1989] Hersey, S.J.; Perez, A.; Matheravidathu, S.; Sachs, G. Gastric H+-K+-ATPase in situ: evidence for compartmentalization (1989), Am. J. Physiol., 257, G539-547.
[Reuben 1990] Reuben, M.A.; Lasater, L.S.; Sachs, G. Characterization of a beta-subunit of the gastric H+/K+-transporting ATPase (1990), Proc. Natl. Acad. Sci. USA, 87, 6767-6771.
[Callaghan 1992] Callaghan, J.M.; Toh, B.H.; Simpson, R.J.; Baldwin, G.S. Rapid purification of the gastric H+/K+-ATPase complex by tomato-lectin affinty chromatography (1992), Biochem. J., 283, 63-68.
[De Pont 1981] De Pont, J.J.H.H.M.; Bonting, S.L. Anion-sensitive ATPase and (K++H+)-ATPase (1981), New Compr. Biochem., 2, 209-234.
[Rulli 2001] Rulli, S.J.; Louneva, N.M.; Skripnikova, E.V.; Rabon, E.C. Site-directed mutagenesis of cation coordinating residues in the gastric H,K-ATPase (2001), Arch. Biochem. Biophys., 387, 27-34.
[Adams 2001] Adams, G.; Tillekeratne, M.; Yu, C.; Pestov, N.B.; Modyanov, N.N. Catalytic function of nongastric H,K-ATPase expressed in Sf-21 insect cells (2001), Biochemistry, 40, 5765-5776.
[Vagin 2001] Vagin, O.; Munson, K.; Lambrecht, N.; Karlish, S.J.; Sachs, G. Mutational analysis of the K+-competitive inhibitor site of gastric H,K-ATPase (2001), Biochemistry, 40, 7480-7490.
[Vagin 2002] Vagin, O.; Denevich, S.; Munson, K.; Sachs, G. SCH28080, a K+-competitive inhibitor of the gastric H,K-ATPase, binds near the M5-6 luminal loop, preventing K+ access to the ion binding domain (2002), Biochemistry, 41, 12755-12762.
[Kimura 2002] Kimura, T.; Tabuchi, Y.; Takeguchi, N.; Asano, S. Mutational study on the roles of disulfide bonds in the beta-subunit of gastric H+,K+-ATPase (2002), J. Biol. Chem., 277, 20671-20677.
[Ivanov 2004] Ivanov, D.; Dubreuil, N.; Raussens, V.; Ruysschaert, J.M.; Goormaghtigh, E. Evaluation of the ordering of membranes in multilayer stacks built on an ATR-FTIR germanium crystal with atomic force microscopy: The case of the H+,K+-ATPase-containing gastric tubulovesicle membranes (2004), Biophys. J., 87, 1307-1315.
[Diller 2005] Diller, A.; Vagin, O.; Sachs, G.; Apell, H.J. Electrogenic partial reactions of the gastric H,K-ATPase (2005), Biophys. J., 88, 3348-3359.
[Abe 2005] Abe, K.; Kaya, S.; Taniguchi, K.; Hayashi, Y.; Imagawa, T.; Kikumoto, M.; Oiwa, K.; Sakaguchi, K. Evidence for a relationship between activity and the tetraprotomeric assembly of solubilized pig gastric H/K-ATPase (2005), J. Biochem., 138, 293-301.
[Sawaguchi 2004] Sawaguchi, A.; McDonald, K.L.; Forte, J.G. High-pressure freezing of isolated gastric glands provides new insight into the fine structure and subcellular localization of H+/K+-ATPase in gastric parietal cells (2004), J. Histochem. Cytochem., 52, 77-86.
[Reenstra 2007] Reenstra, W.W.; Crothers, J.; Forte, J.G. The conformation of H,K-ATPase determines the nucleoside triphosphate (NTP) selectivity for active proton transport (2007), Biochemistry, 46, 10145-10152.
[Zimmermann 2008] Zimmermann, P.J.; Brehm, C.; Buhr, W.; Palmer, A.M.; Volz, J.; Simon, W.A. Novel imidazo[1,2-a]pyrazine derivatives as potent reversible inhibitors of the gastric H+/K+-ATPase (2008), Bioorg. Med. Chem., 16, 536-541.
[Zimmermann 2007] Zimmermann, P.J.; Buhr, W.; Brehm, C.; Palmer, A.M.; Feth, M.P.; Senn-Bilfinger, J.; Simon, W.A. Novel indanyl-substituted imidazo[1,2-a]pyridines as potent reversible inhibitors of the gastric H+/K+-ATPase (2007), Bioorg. Med. Chem. Lett., 17, 5374-5378.
[Fujii 2007] Fujii, T.; Ohira, Y.; Itomi, Y.; Takahashi, Y.; Asano, S.; Morii, M.; Takeguchi, N.; Sakai, H. Inhibition of P-type ATPases by [(dihydroindenyl)oxy]acetic acid (DIOA), a K+ -Cl- cotransporter inhibitor (2007), Eur. J. Pharmacol., 560, 123-126.
[Morii 2008] Morii, M.; Yamauchi, M.; Ichikawa, T.; Fujii, T.; Takahashi, Y.; Asano, S.; Takeguchi, N.; Sakai, H. Involvement of the H3O+-Lys-164-Gln-161-Glu-345 charge transfer pathway in proton transport of gastric H+,K+-ATPase (2008), J. Biol. Chem., 283, 16876-16884.
[Nishizawa 2008] Nishizawa, T.; Abe, K.; Tani, K.; Fujiyoshi, Y. Structural analysis of 2D crystals of gastric H+,K+-ATPase in different states of the transport cycle (2008), J. Struct. Biol., 162, 219-228.
[Zavros 2008] Zavros, Y.; Orr, M.A.; Xiao, C.; Malinowska, D.H. Sonic hedgehog is associated with H+-K+-ATPase-containing membranes in gastric parietal cells and secreted with histamine stimulation (2008), Am. J. Physiol. Gastrointest. Liver Physiol., 295, G99-G111.
[Law 2008] Law, R.J.; Munson, K.; Sachs, G.; Lightstone, F.C. An ion gating mechanism of gastric H,K-ATPase based on molecular dynamics simulations (2008), Biophys. J., 95, 2739-2749.
[Nandi 2009] Nandi, J.; Das, P.K.; Zinkievich, J.M.; Baltodano, J.D.; Levine, R.A. Cyclo-oxygenase-1 inhibition increases acid secretion by modulating H+,K+-ATPase expression and activation in rabbit parietal cells (2009), Clin. Exp. Pharmacol. Physiol., 36, 127-134.
[Freitas 2008] Freitas, C.S.; Baggio, C.H.; Finau, J.; Anginoni, M.; Pizzolatti, M.G.; Santos, A.R.; Marques, M.C. Inhibition of H+/K+ ATPase in the gastroprotective effect of Baccharis illinita DC (2008), J. Pharm. Pharmacol., 60, 1105-1110.
[Shin 2009] Shin, J.M.; Munson, K.; Vagin, O.; Sachs, G. The gastric HK-ATPase: structure, function, and inhibition (2009), Pflugers Arch., 457, 609-622.
[Witzke 2010] Witzke, A.; Lindner, K.; Munson, K.; Apell, H.J. Inhibition of the gastric H,K-ATPase by clotrimazole (2010), Biochemistry, 49, 4524-4532.
[Garton 2010] Garton, N.; Bailey, N.; Bamford, M.; Demont, E.; Farre-Gutierrez, I.; Hutley, G.; Bravi, G.; Pickering, P. Discovery of biaryl inhibitors of H+/K+ ATPase (2010), Bioorg. Med. Chem. Lett., 20, 1049-1054.
[Abe 2010] Abe, K.; Tani, K.; Fujiyoshi, Y. Structural and functional characterization of H+, K+-ATPase with bound fluorinated phosphate analogs (2010), J. Struct. Biol., 170, 60-68.
[Dach 2012] Dach, I.; Olesen, C.; Signor, L.; Nissen, P.; le Maire, M.; M?ller, J.V.; Ebel, C. Active detergent-solubilized H+,K+-ATPase is a monomer (2012), J. Biol. Chem., 287, 41963-41978.
[Abe 2014] Abe, K.; Tani, K.; Fujiyoshi, Y. Systematic comparison of molecular conformations of H+,K+-ATPase reveals an important contribution of the A-M2 linker for the luminal gating (2014), J. Biol. Chem., 289, 30590-30601.
[Abe 2012] Abe, K.; Tani, K.; Friedrich, T.; Fujiyoshi, Y. Cryo-EM structure of gastric H+,K+-ATPase with a single occupied cation-binding site (2012), Proc. Natl. Acad. Sci. USA, 109, 18401-18406.
[Xian 2018] Xian, Y.; Zhao, X.; Wang, C.; Kang, C.; Ding, L.; Zhu, W.; Hang, S. Phenylalanine and tryptophan stimulate gastrin and somatostatin secretion and H+-K+-ATPase activity in pigs through calcium-sensing receptor (2018), Gen. Comp. Endocrinol., 267, 1-8 .
[Jana 2017] Jana, K.; Bandyopadhyay, T.; Ganguly, B. Designed inhibitors with hetero linkers for gastric proton pump H+,K+-ATPase Steered molecular dynamics and metadynamics studies (2017), J. Mol. Graph. Model., 78, 129-138 .
[Paresi 2016] Paresi, C.J.; Liu, Q.; Li, Y.M. Benzimidazole covalent probes and the gastric H+/K+-ATPase as a model system for protein labeling in a copper-free setting (2016), Mol. Biosyst., 12, 1772-1780 .
[Abe 2017] Abe, K.; Shimokawa, J.; Naito, M.; Munson, K.; Vagin, O.; Sachs, G.; Suzuki, H.; Tani, K.; Fujiyoshi, Y. The cryo-EM structure of gastric H+,K+-ATPase with bound BYK99, a high-affinity member of K+-competitive, imidazo[1,2-a]pyridine inhibitors (2017), Sci. Rep., 7, 6632 .
[Dubey 2018] Dubey, V.; Han, M.; Kopec, W.; Solovyov, I.A.; Abe, K.; Khandelia, H. K+ binding and proton redistribution in the E2P state of the H+, K+-ATPase (2018), Sci. Rep., 8, 12732 .